MNXR120933: reaction in the MetaNetX namespace

Reaction: (31R)-8,12-diethyl-71,71-dihydroxybacteriochlorophyllide c (MNXM1096776) = (31R)-8,12-diethyl-71-hydroxybacteriochlorophyllide c (MNXM163619) + H2O (WATER)
Not balanced or not checked.
Compounds:
- (31R)-8,12-diethyl-71,71-dihydroxybacteriochlorophyllide c (MNXM1096776; metacycM:CPD-19767), C35H36MgN4O6, charge -2, SMILES CCC1=C2C(=O)[CH-]C3=C2N2C1=CC1=N4C(=CC5=C([C@@H](C)O)C(C)=C6C(C)=C7[C@@H](C)[C@H](CCC(=O)[O-])C3=N7~[Mg]2~4N56)C(C(O)O)=C1CC
- (31R)-8,12-diethyl-71-hydroxybacteriochlorophyllide c (MNXM163619; metacycM:CPD-18874), C35H36MgN4O5, charge -2, SMILES CCC1=C(CO)C2=CC3=C([C@@H](C)O)C(C)=C4C(C)=C5[C@@H](C)[C@H](CCC(=O)[O-])C6=N5~[Mg]5(N7C(=CC1=N2~5)C(CC)=C1C(=O)[CH-]C6=C17)N34
- H2O (WATER; mnx:WATER), H2O, charge 0, SMILES [H]O[H]

The same reaction in each source database:
- MetaCyc RXN-17461: (31R)-8,12-diethyl-71,71-dihydroxybacteriochlorophyllide c => (31R)-8,12-diethylbacteriochlorophyllide e + H2O
